Organism: Homo sapiens

Regulation collected from pathway and interaction resources:
1. ATM (Serine-protein kinase ATM) acts on [this gene product] [SPIKE; PMID 17525332]
2. Signalling regulators without a cited paper, each activates [this gene product]: NEK3 [PhosphoNetworks, Wang]
3. MYC (Myc proto-oncogene protein) induces transcription of [this gene product] [DoRothEA-A, HTRI, HTRIdb, RegNetwork, TRED, DoRothEA confidence A; PMID 12747840]
4. Binding partners, no direction known: MSH2 [BioGRID, ELM, HINT, SPIKE; PMID 35784486, 27037360, 33961781, 34591612, 18675275]

Intercellular roles and location: intracellular, transmembrane

Target: SMARCAD1
Identifier: Q9H4L7
Protein name: SWI/SNF-related matrix-associated actin-dependent regulator of chromatin subfamily A containing DEAD/H box 1